Pathway figure: Overdominance at the Gene Expression Level Plays a Critical Role in the Hybrid Root Growth of Brassica napus
Paper: Overdominance at the Gene Expression Level Plays a Critical Role in the Hybrid Root Growth of Brassica napus. Nesma Shalby, et al. Int J Mol Sci. 2021 Sep;22(17):9246. PMC8431428, F6
Automatic matches of the figure's words to Homo sapiens gene names (unchecked): EBF1, EBF2

Caption: Diagram charts of plant hormone signal transduction pathway supported by heatmap analysis of normalized expression data in B. napus hybrids (FO and FV) and their parents. AUX1; Auxin1, TIR1: Transport inhibitor response 1, GH3: Gretchen Hagen 3, AUX/IAA: Auxin/indoleacetic acid, SAUR: Small auxin−up−regulated RNA, CRE1: Cytokinin receptor, AHP: Histidine−containing phosphotransfer protein, B−ARR: Type B−Arabidopsis response regulator, A−ARR: Type A−Arabidopsis response regulator, PYR: Pyrabactin resistance, PYL: PYR−Like, PP2C: Protein phosphatase 2C, SnRK2: Sucrose non−fermenting−1−related protein kinase2, ABF: Abscisic acid−responsive element binding factor, BRI1: Brassinosteroid insensitive1, BSK: BR−Signaling kinase1, BSU1: BRI1 Suppressor1, BZR1/2: Brassinazole resistant 1/2, TCH4: Xyloglucan:xyloglucosyl transferase, CYCD3: Cyclin D3, ETR: Ethylene response, CTR1: Constitutive triple response 1, MPK6: Mitogen−activated protein kinase 6, EIN2: Ethylene-insensitive 2, EIN3: Ethylene insensitive 3, EPF1/2: Epidermal patterning factor 1/2, ERF1/2: Ethylene response factor1/2. T1: 21days after sowing (DAS), T2: 24 DAS.
